MIBiG BGC0000397: nostocyclopeptide A2

Organism: Nostoc sp. ATCC 53789 (NCBI taxon 76335)
Biosynthetic class: NRPS, Type I
Locus: AY167420.1
Annotation: completeness unknown, quality questionable.

Compounds
- nostocyclopeptide A2: C40H54N8O9, 790.4014 Da; SMILES CC[C@H](C)[C@@H]1NC(=O)[C@@H](CCC(N)=O)NC(=O)CNC(=O)[C@H](CC2=CC=C(O)C=C2)\N=C\[C@H](CC2=CC=CC=C2)NC(=O)[C@@H]2C[C@H](C)CN2C(=O)[C@H](CO)NC1=O; bioactivity: cytotoxic; database ids npatlas:NPA04801

Genes, in cluster order
- ncpE (AAO23328.1; 273 aa, - strand): NcpE
- ncpD (AAO23329.1; 368 aa, - strand): NcpD. predicted role: biosynthetic, additional; domain order PKS_ER
- AAO23330.1 (265 aa, - strand): unknown
- AAO23331.1 (534 aa, - strand): penicillin-binding protein-like protein. predicted role: biosynthetic, additional
- ncpC (AAO23332.1; 672 aa, - strand): NcpC. predicted role: transport
- ncpA (AAO23333.1; 3735 aa, + strand): NcpA. predicted role: biosynthetic; domain order Condensation_LCL - AMP-binding - PCP - Condensation_LCL - AMP-binding - PCP - Condensation_LCL - AMP-binding - PCP - Epimerization - TIGR01720 - NRPS-COM_Cterm
- ncpB (AAO23334.1; 4803 aa, + strand): NcpB. predicted role: biosynthetic; domain order NRPS-COM_Nterm - Condensation_DCL - AMP-binding - PCP - Condensation_LCL - AMP-binding - PCP - Condensation_LCL - AMP-binding - PCP - Condensation_LCL - AMP-binding - PCP - TD

Assembly line
Modules named Unk have no recorded position, so they may be out of order or listed twice.
Module Unk01 on ncpA (NRPS type1): adenylation selecting tyrosine, leucine, phenylalanine, alanine [ATP-PPi exchange assay [doi:10.1016/j.gene.2003.09.034]]
Module Unk02 on ncpA (NRPS type1): adenylation selecting glycine [Structure-based inference [doi:10.1016/j.gene.2003.09.034]]
Module Unk03 on ncpA (NRPS type1): adenylation selecting glutamine [Structure-based inference [doi:10.1016/j.gene.2003.09.034]]
Module Unk04 on ncpB (NRPS type1): adenylation selecting isoleucine, methionine [ATP-PPi exchange assay [doi:10.1016/j.gene.2003.09.034]]
Module Unk05 on ncpB (NRPS type1): adenylation selecting serine [Structure-based inference [doi:10.1016/j.gene.2003.09.034]]
Module Unk06 on ncpB (NRPS type1): adenylation selecting 4S-methylproline [Structure-based inference [doi:10.1016/j.gene.2003.09.034]]
Module Unk07 on ncpB (NRPS type1): adenylation selecting leucine, phenylalanine [Structure-based inference [doi:10.1016/j.gene.2003.09.034]]

References: PMID 12515465, doi:10.1016/j.gene.2003.09.034